Pathway figure: Comparative Proteomic Profiling Identifies Reciprocal Expression of Mitochondrial Proteins Between White and Gray Matter Lesions From Multiple Sclerosis Brains
Paper: Comparative Proteomic Profiling Identifies Reciprocal Expression of Mitochondrial Proteins Between White and Gray Matter Lesions From Multiple Sclerosis Brains. Nagendra Kumar Rai, et al. Front Neurol. 2021;12:779003. PMC8740228, F4
Text mining of the figure suggests these Homo sapiens genes: PFKM, CLU, APC, ESD, RHO, GRAP, CRK, RALA, SET, MAG, PSAP, ST13, TAM, TNC, AP2M1, AP2A1, AP2A2, VAMP2, RAC1, NAPA, PPP1CB, CDC42, RHOG, NSF, ARHGDIA, NAPB, ANK2

Caption: Pathway and interaction network analyses of the differentially-expressed WML proteins. (A) PPI network focusing on upregulated mitochondria-related proteins. (B) MCODE analyses showing two highly connected module subnetworks (Oxidative phosphorylation and vesicular transport) among the upregulated proteins. (C) The protein–protein interaction network for downregulated WML proteins. (D) MCODE analysis showing protein module related to RHO signaling among downregulated proteins.
